Oncogenic regulation of tumor metabolic reprogramming
Oncogenic regulation of tumor metabolic reprogramming. Míriam Tarrado-Castellarnau, et al. Oncotarget. 2016 Sep 20;7(38):62726-62753. PMC5308762, Figure 5

Growth factors activate PI3K/Akt pathway, resulting in FOXO factors phosphorylation, impairment of FOXO binding activity to DNA and promotion of FOXO interaction with the chaperone protein 14-3-3, which in turn causes FOXO nuclear exclusion, cytoplasmic accumulation and ubiquitin-proteasome pathway-dependent degradation. Oxidative stress activates Jun N-terminal kinase (JNK) signaling, which phosphorylates both FOXO (at other regulatory sites than Akt) and 14-3-3 proteins, triggering the release of FOXO factors, their nuclear translocation and their transcriptional activity. Akt/PBK, protein kinase B; FOXO, forkhead box O; P, phosphate; PI3K, phosphoinositide-3-kinase.

Automatic matches of the figure's words to Homo sapiens gene names (unchecked): MAPK10, YWHAQ, AKT3, AKT1, MAPK8, MAPK9, PIK3CG, YWHAZ, AKT2, PIK3CB, SFN, PIK3R3, FOXO4, YWHAE, PIK3CD, YWHAB, PIK3R6, FOXO3, FOXO6, PIK3R4, FOXO1, PIK3CA, PIK3R5, YWHAH, YWHAG
